Paper: PMC8210684
Pathway figure: Activation modes in biocatalytic radical cyclization reactions
